MNXR145442: Lipoic acid transport via ABC system

Reaction: (R)-lipoate (MNXM1371179) [side 1] + H(+) (MNXM1) [side 1] + ADP (MNXM40333) [side 1] + phosphate (MNXM9) [side 1] = (R)-lipoate (MNXM1371179) [side 2] + ATP (MNXM3) [side 1] + H2O (WATER) [side 1]
Mass and charge balanced. Transport between compartments.
Compounds:
- (R)-lipoate (MNXM1371179; chebi:83088), C8H13O2S2, charge -1, SMILES O=C([O-])CCCC[C@@H]1CCSS1
- H(+) (MNXM1; mnx:PROTON), H, charge 1, SMILES [H+]
- ADP (MNXM40333; chebi:456216), C10H12N5O10P2, charge -3, SMILES NC1=NC=NC2=C1N=CN2[C@@H]1O[C@H](COP(=O)([O-])OP(=O)([O-])[O-])[C@@H](O)[C@H]1O
- phosphate (MNXM9; chebi:43474), HO4P, charge -2, SMILES [H]OP(=O)([O-])[O-]
- ATP (MNXM3; chebi:30616), C10H12N5O13P3, charge -4, SMILES NC1=NC=NC2=C1N=CN2[C@@H]1O[C@H](COP(=O)([O-])OP(=O)([O-])OP(=O)([O-])[O-])[C@@H](O)[C@H]1O
- H2O (WATER; mnx:WATER), H2O, charge 0, SMILES [H]O[H]

The same reaction in each source database:
- BiGG LIPTabc (Lipoic acid transport via ABC system): ADP C10H12N5O10P2 [cytosol] + H+ [cytosol] + Phosphate [cytosol] + Lipoate C8H13O2S2 [cytosol] = ATP C10H12N5O13P3 [cytosol] + H2O H2O [cytosol] + Lipoate C8H13O2S2 [extracellular]
- ModelSEED rxn05601 (lipoic acid transport via ABC system; LIPTabc): H2O [inside] + ATP [inside] + Lipoate [outside] = ADP [inside] + Phosphate [inside] + H+ [inside] + Lipoate [inside]
